# istisociclib
Type: synthetic organic

Targets:
- cyclin dependent kinase 2 [CDK2] (inhibitor, inhibition; pIC50 6.4; human; PMID 37967851)
- cyclin dependent kinase 9 [CDK9] (inhibitor, inhibition, selective; pIC50 8.2; human; PMID 37967851)